# PUMA:BCL-XL complex
Organism: Mus musculus
Complex Portal accession: CPX-2029
Also called: PUMA:BCL-XL; PUMA:BCLXL; BCL-XL:PUMA; BCLXL:PUMA; BBC3:BCL-XL; BBC3:BCLXL; BCL-XL:BBC3; BCLXL:BBC3
Assembly: Heterodimer

BH3 domain-containing PUMA interacts with and inhibits anti-apoptotic BCL-XL.

Gene Ontology: positive regulation of apoptotic process (GO:0043065)

Components:
Bcl2l1 (Bcl-2-like protein 1, UniProt Q64373-1), 1 copy
Bbc3 (Bcl-2-binding component 3, UniProt Q99ML1), 1 copy

Evidence: biological system reconstruction evidence based on orthology evidence used in manual assertion (ECO:0005544)
References: PMID 14634621, PMID 25618543